Pathway figure: Tryptophan metabolic pathways
Paper: Sophisticated crosstalk of tryptophan-derived metabolites in plant stress responses. Shuang Wang, et al. Plant Commun. 2025 Sep 08;6(9). PMC12447450, F1
Text mining of the figure suggests these Homo sapiens genes: GGT1

Caption: Tryptophan metabolic pathways.Tryptophan metabolism consists of five distinct pathways: the 5-hydroxytryptophan (5-HTP) pathway, the tryptamine (TAM) pathway, the indole-3-pyruvic acid (IPA) pathway, the indole-3-acetamide (IAM) pathway, and the indole-3-acetaldoxime (IAOx) pathway. The 5-HTP and TAM pathways produce serotonin and melatonin as their primary metabolites. Both the IPA and IAM pathways generate auxin as the principal metabolite. The IAOx pathway yields the plant antitoxin camalexin and indole glucosinolates as its key metabolites. Solid arrows represent single reactions, whereas dotted arrows indicate multi-step reactions. Core metabolites are denoted with a star symbol. White boxes with question marks denote transporters or steps that have yet to be identified
